Target: RPS14
Organism: Homo sapiens
Identifier: P62263
Protein name: Small ribosomal subunit protein uS11

Regulation collected from pathway and interaction resources:
1. MAP3K1 (Mitogen-activated protein kinase kinase kinase 1) acts on RPS14 [PhosphoPoint, SPIKE; PMID 14743216, 17145710]
2. Signalling regulators without a cited paper, each activates RPS14: EIF1, EIF1AX, EIF2S2, EIF5, EIF5B, EIF6, RPS6KB1 [Wang]
3. PPARA (Peroxisome proliferator-activated receptor alpha) represses transcription of RPS14 [ExTRI, NTNU.Curated; PMID 7784444, 8663275]
4. SREBF1 (Sterol regulatory element-binding protein 1) induces transcription of RPS14 [ExTRI, NTNU.Curated; PMID 10551830, 11448969]
5. USF1 (Upstream stimulatory factor 1) induces transcription of RPS14 [ExTRI, NTNU.Curated; PMID 10976753]
6. Binding partners, no direction known: EIF2S1 [HINT, Wang; PMID 32680882, 32883864, 33289941, 35489072, 37802027, 38287194]; KRR1 [HINT, HuRI, IntAct; PMID 33961781, 34516797, 32296183]; MAGEB2 [HINT, SPIKE; PMID 17353931, 33961781, 17145710]; RPL19 [HINT, Wang; PMID 33961781, 35271311]; RPL41 [HINT, Wang; PMID 28723557]; RPS11 [HINT, Wang; PMID 20951136, 28723557, 35271311]; RPS16 [HINT, Wang; PMID 20951136, 35271311]; RPS19 [HINT, Wang; PMID 20951136, 33961781]; RPS26 [HINT, Wang; PMID 23636399, 25901680, 25957688, 26155016, 27665925, 28723557, 28732596, 29143818, 29875412, 31080011, 31160784, 32268098, 32680882, 32687489, 32744497, 32883864, 32908316, 32995777, 33009412, 33208940, 33289941, 33908345, 35489072, 35732735, 36259929, 36951107, 37020024, 37733586, 37802027, 37992713, 38227611, 38287194, 38641729]; RPS28 [HINT, Wang; PMID 20951136, 23636399, 25901680, 25957688, 27665925, 28723557, 28732596, 29143818, 29401259, 29875412, 31080011, 31160784, 32268098, 32680882, 32687489, 32744497, 32883864, 32908316, 32995777, 33009412, 33208940, 33289941, 33908345, 35489072, 35732735, 36259929, 37020024, 37733586, 37802027, 37992713, 38227611, 38287194]; RPS3A [HINT, IntAct, Wang; PMID 23636399, 25901680, 25957688, 26155016, 27665925, 28723557, 28732596, 29143818, 29401259, 29875412, 31080011, 31160784, 32268098, 32680882, 32687489, 32744497, 32883864, 32908316, 32995777, 33009412, 33208940, 33289941, 33908345, 33961781, 34516797, 35489072, 35732735, 36259929, 36321656, 36951107, 37020024, 37733586, 37802027, 37992713, 38227611, 38287194, 38641729, 30021884]; RPS5 [HINT, Wang; PMID 23636399, 25901680, 25957688, 26155016, 27665925, 28723557, 28732596, 29143818, 29401259, 29875412, 31080011, 31160784, 32268098, 32680882, 32687489, 32744497, 32883864, 32908316, 33009412, 33289941, 33908345, 35489072, 35732735, 36259929, 37020024, 37992713, 38227611, 38287194, 38641729]; RPS8 [HINT, Wang; PMID 28723557, 33961781]; SMAD2 [HPRD, SPIKE; PMID 15231748, 16713569]; TAF9 [HINT, HPRD, IntAct, Lit-BM-17, SPIKE; PMID 23246961, 33961781, 16189514, 16713569]

Intercellular roles and location: ecm, intracellular